Complex: VPS34-VPS15-BECLIN1-UVRAG-SLAMF1 complex
Species: Homo sapiens
Database: CORUM
Description: SLAMF1 regulates membrane fusion and NADPH oxidase 2 activity by recruiting the VPS24/15-BECLIN1-UVRAG to the early phagosomes. This complex is formed even without induction of phagocytosis, instead, Slamf1 uses this complex as a universal signaling pathway to employ its function in more than macrophages. The authors did not show immunoprecipitation of the subunit VPS15, but it is mentioned in the publication, that VPS15 is a component of the complex.
Synonyms: PIK3C3-PIK3R4-BECN1-UVRAG-SLAMF1 complex
Functions: pattern recognition receptor signaling pathway; positive regulation of superoxide anion generation; defense response to bacterium; innate immune response; positive regulation of phagocytosis; positive regulation of phosphatidylinositol 3-kinase/protein kinase B signal transduction; phagosome maturation
Cell line: CLL cells; transfectant HEK293 cells
Purification: anti bait coimmunoprecipitation
Reference: PMID 22493499

Subunits (5):
- BECN1 (beclin 1): Beclin-1
- UVRAG (UV radiation resistance associated): UV radiation resistance-associated gene protein
- SLAMF1 (signaling lymphocytic activation molecule family member 1): Signaling lymphocytic activation molecule
- PIK3R4 (phosphoinositide-3-kinase regulatory subunit 4): Phosphoinositide 3-kinase regulatory subunit 4
- PIK3C3 (phosphatidylinositol 3-kinase catalytic subunit type 3): Phosphatidylinositol 3-kinase catalytic subunit type 3
